Antimycin A
Oryctolagus cuniculus, Comparative Toxicogenomics Database, MeSH D000968

Antimycin A results in decreased expression of protein:
- PXN, VCL (PMID 12490576)

Interactions in context:
- PD 150606 inhibits the reaction [Antimycin A results in decreased expression of PXN protein] (PMID 12490576)
- PD 150606 inhibits the reaction [Antimycin A results in decreased expression of VCL protein] (PMID 12490576)
